butyl bromide
Homo sapiens, Comparative Toxicogenomics Database, MeSH C047757

Butyl bromide results in increased expression of mRNA:
- CXCL8 (PMID 21920952)
- IL1R2 (PMID 20713136)
